ABBV-318
Type: synthetic organic

Targets:
1. Nav1.7 [SCN9A] (channel blocker, inhibition; pIC50 5.6; human; PMID 35436748)
2. Nav1.8 [SCN10A] (channel blocker, inhibition; pIC50 5.4; human; PMID 35436748)